MNXR148494: 3-chloro-L-alanine chloride-lyase (adding thioglycolate)

Reaction: H(+) (MNXM1) + S-carboxymethyl-L-cysteine (MNXM727008) + chloride (MNXM735978) = thioglycolate (MNXM3370) + 3-chloro-L-alanine (MNXM733149)
Mass and charge balanced.
Compounds:
- H(+) (MNXM1; mnx:PROTON), H, charge 1, SMILES [H+]
- S-carboxymethyl-L-cysteine (MNXM727008; chebi:57662), C5H8NO4S, charge -1, SMILES [NH3+][C@@H](CSCC(=O)[O-])C(=O)[O-]
- chloride (MNXM735978; chebi:17996), Cl, charge -1, SMILES [Cl-]
- thioglycolate (MNXM3370; chebi:30066), C2H3O2S, charge -1, SMILES O=C([O-])CS
- 3-chloro-L-alanine (MNXM733149; chebi:58132), C3H6ClNO2, charge 0, SMILES [NH3+][C@@H](CCl)C(=O)[O-]
EC numbers: 4.5.1.5 (S-carboxymethylcysteine synthase)

The same reaction in each source database:
- KEGG R04003 (3-chloro-L-alanine chloride-lyase (adding thioglycolate)): 3-Chloro-L-alanine + Thioglycolate <=> S-Carboxymethyl-L-cysteine + Cl-
- MetaCyc S-CARBOXYMETHYLCYSTEINE-SYNTHASE-RXN: 3-chloro-L-alanine + thioglycolate = H+ + S-carboxymethyl-L-cysteine + chloride
- Rhea 22868: 3-chloro-L-alanine + thioglycolate = S-carboxymethyl-L-cysteine + chloride + H(+)
- ModelSEED rxn27096 (S-carboxymethyl-L-cysteine synthase; 3-chloro-L-alanine chloride-lyase (adding thioglycolate, S-carboxymethyl-L-cysteine-forming); S-CARBOXYMETHYLCYSTEINE-SYNTHASE-RXN.c; S-carboxymethylcysteine synthase): Thioglycolate + 3-Chloro-D-alanine = H+ + Cl- + (L)-2-Amino-3-(carboxymethylthio)propionic acid
